# myosin light chain kinase
Class: enzyme
Family: Myosin Light Chain Kinase (MLCK) family
Genes: human MYLK; mouse Mylk; rat Mylk

Ligands:
- Endogenous: calmodulin [CALM1|CALM2|CALM3] (activator, activation; human; PMID 156362)
- MLCK inhibitor peptide 18 (inhibitor, inhibition, selective; pIC50 7.3; chicken; PMID 10072688)
- RKI-1447 (inhibitor, inhibition; pIC50 7.8; human; PMID 23275831)